Ccnd3: innate immunity interactions
Curated in InnateDB. Organism: Mus musculus.

- Cebpa interacts with Ccnd3 (physical association; Cebpa dna, Ccnd3 dna). chromatin immunoprecipitation assay, common myeloid progenitor, hematopoietic cell line, PMID 12949251
- Tal1 interacts with Ccnd3 (physical association; Ccnd3 dna). chromatin immunoprecipitation assay, hematopoietic progenitor cell, hematopoietic cell line, PMID 19346495